Curated chemical-gene interactions, Comparative Toxicogenomics Database
Organism: Macaca fascicularis

Interactions in context:
- [the compound results in decreased activity of CYP2C19 protein] which results in decreased oxidation of Propranolol (PMID 19853591)

Compound: N-3-benzylnirvanol (MeSH C454675)
